Dual role activity of PDE10A
PDE10A as a novel diagnostic and therapeutic target in cancer: insights and challenges. Sahar Ghoflchi, et al. Front Oncol. 2025;15(NA). PMC12571622, F2

The dual role activity of PDE10A. Tumor promoting role in glioblastoma (GBM) via activation of PI3K/AKT pathway and enhancing proneural–mesenchymal transition (PMT). Anti-tumor activity (most cancers) after inhibition with PDE10A Inhibitors (such as TP-10, MCI-030, papaverine, PQ-10, and PF-2545920) via increase in Cyclic adenosine monophosphate (cAMP) and cyclic guanosine monophosphate (cGMP), and suppressing Wnt/β-catenin, RAS/MAPK, and PI3K/AKT

Possible Homo sapiens genes, matched automatically to the figure's text: PRKG1, PRKAR1A, PRKAR1B, PRKAR2A, PRKAR2B, PRKACA, PRKACB, PRKACG, WNT1, WNT2, WNT2B, WNT3, WNT3A, WNT4, WNT6, WNT7A, WNT7B, WNT8A, WNT8B, WNT9A, WNT9B, WNT10A, WNT10B, WNT11, WNT16, WNT5A, WNT5B, MAPK1, MAPK3, MAPK11, MAPK12, MAPK13, MAPK14, MAPK8, MAPK9, MAPK10, PIK3CA, PIK3CB, PIK3CD, PIK3CG, PIK3R3, PIK3R4, PIK3R5, PIK3R6, PIK3R1, PIK3R2, AKT1, AKT2, AKT3, PDE10A, ITK, SLC22A3, H1-2
